Organism: Homo sapiens

Complexes listed under this subunit:
HT_DM_Cluster215: RYR1, RYR3, [this subunit], RYR2 [Compleat; PMID 22036573]

Subunit: DNAJC10